A human disease entry

## Genes
* IKBKG (inhibitor of nuclear factor kappa B kinase regulatory subunit gamma)

## Pathways
* Th17 cell differentiation (hsa04659)
* Th1 and Th2 cell differentiation (hsa04658)
* TNF signaling pathway (hsa04668)
* Toll-like receptor signaling pathway (hsa04620)

Name of this disease: Immunodeficiency without anhidrotic ectodermal dysplasia
KEGG disease H01245
Category: Primary immunodeficiency

A NEMO mutant causing immunodeficiency without any sign of anhidrotic ectodermal dysplasia (EDA) has been identified. The mutation, which altered the exon 9 splice site, was present in cells of ectodermal and hematopoietic origin and resulted in a heterogeneous mixture of mutant and wild-type cDNA species.

## Classification
* Human diseases in ICD-11 classification > 04 Diseases of the immune system > Primary immunodeficiencies > 4A0Y  Other specified primary immunodeficiencies

## Cross-references
* ICD-11: 4A0Y
* MeSH: C536289
* OMIM: 300584

## References
* Courtois G and Smahi A. NF-kappaB-related genetic diseases. Cell Death Differ 13:843-51 (2006) doi:10.1038/sj.cdd.4401841
* Niehues T et al. Nuclear factor kappaB essential modulator-deficient child with immunodeficiency yet without anhidrotic ectodermal dysplasia. J Allergy Clin Immunol 114:1456-62 (2004) doi:10.1016/j.jaci.2004.08.047
* Orange JS et al. Human nuclear factor kappa B essential modulator mutation can result in immunodeficiency without ectodermal dysplasia. J Allergy Clin Immunol 114:650-6 (2004) doi:10.1016/j.jaci.2004.06.052
